Vasicine (cpd07619) in ModelSEED biochemistry

formula C11H13N2O, charge 1, mass 189.0; SMILES O[C@@H]1CCN2Cc3ccccc3[NH+]=C12; InChIKey YIICVSCAKJMMDJ-SNVBAGLBSA-O

Synonyms: Peganine

KEGG C10733

Consumed in:
- Vasicine => Anthranilate + 1-Pyrroline (rxn12122)
- Vasicine => L-Aspartate + N-Acetylanthranilate (rxn12123)